DTTP biosynthesis in Mycolicibacterium paratuberculosis (strain ATCC BAA-968 / K-10) (Mycobacterium paratuberculosis)

Class: Pyrimidine metabolism

Member: Thymidylate synthase, gene thyA (MAP_2869c), UniProt Q73VZ2, EC 2.1.1.45
  dUMP + (6R)-5,10-methylene-5,6,7,8-tetrahydrofolate = 7,8-dihydrofolate + dTMP [RHEA:12104]
  Location: Cytoplasm
  Evidence for the pathway: by sequence model
Member: Flavin-dependent thymidylate synthase, gene thyX (MAP_2865c), UniProt Q73VZ6, EC 2.1.1.148
  dUMP + (6R)-5,10-methylene-5,6,7,8-tetrahydrofolate + NADPH + H(+) = dTMP + (6S)-5,6,7,8-tetrahydrofolate + NADP(+) [RHEA:29043]
  Cofactors: FAD
  Evidence for the pathway: by sequence model
